Organisms with evidence: Arabidopsis thaliana col, Capsicum annuum, Lactuca sativa romaine, Solanum lycopersicum, Solanum tuberosum, Synechococcus elongatus PCC 7942, Zea mays
Source: MetaCyc

Reactions in order:
1. 2 geranylgeranyl diphosphate => prephytoene diphosphate + diphosphate (EC 2.5.1.32)
   enzyme: bifunctional phytoene synthase/lycopene cyclase [Streptomyces griseus], encoded by crtB (P54977)
   enzyme: bifunctional phytoene synthase/lycopene cyclase [Synechococcus elongatus], encoded by crtB (Synpcc7942_1984)
   enzyme: bifunctional phytoene synthase/lycopene cyclase [Xanthophyllomyces dendrorhous], encoded by crtYB (Q7Z859)
   enzyme: bifunctional phytoene synthase/lycopene cyclase [Myxococcus xanthus], encoded by crtB (Q50892)
   enzyme: bifunctional phytoene synthase/lycopene cyclase [Rhodobacter capsulatus], encoded by crtB (RCAP_rcc00680)
   enzyme: bifunctional phytoene synthase/lycopene cyclase [Arabidopsis thaliana], encoded by PSY (At5g17230)
   enzyme: bifunctional phytoene synthase/lycopene cyclase [Narcissus pseudonarcissus], encoded by PSY (P53797); located in thylakoid membrane
   enzyme: bifunctional phytoene synthase/lycopene cyclase [Zea mays], encoded by PSY1 (ZEAMMB73_Zm00001d036345)
   enzyme: bifunctional phytoene synthase/lycopene cyclase [Botryococcus braunii], encoded by LOS (A0A142ZC57)
2. prephytoene diphosphate => 15-cis-phytoene + diphosphate (EC 2.5.1.32)
   enzyme: phytoene synthase [Narcissus pseudonarcissus], encoded by PSY (P53797); located in thylakoid membrane
   enzyme: bifunctional phytoene synthase/lycopene cyclase [Streptomyces griseus], encoded by crtB (P54977)
   enzyme: bifunctional phytoene synthase/lycopene cyclase [Synechococcus elongatus], encoded by crtB (Synpcc7942_1984)
   enzyme: bifunctional phytoene synthase/lycopene cyclase [Xanthophyllomyces dendrorhous], encoded by crtYB (Q7Z859)
   enzyme: bifunctional phytoene synthase/lycopene cyclase [Myxococcus xanthus], encoded by crtB (Q50892)
   enzyme: bifunctional phytoene synthase/lycopene cyclase [Rhodobacter capsulatus], encoded by crtB (RCAP_rcc00680)
   enzyme: bifunctional phytoene synthase/lycopene cyclase [Arabidopsis thaliana], encoded by PSY (At5g17230)
   enzyme: bifunctional phytoene synthase/lycopene cyclase [Zea mays], encoded by PSY1 (ZEAMMB73_Zm00001d036345)
3. 15-cis-phytoene + a plastoquinone => 15,9'-di-cis-phytofluene + a plastoquinol
   enzyme: 15-cis phytoene desaturase [Synechococcus elongatus], encoded by crtP (Synpcc7942_1983)
4. 15,9'-di-cis-phytofluene + a plastoquinone => 9,15,9'-tri-cis-ζ-carotene + a plastoquinol
   enzyme: 15,9'-di-cis phytofluene desaturase [Synechococcus elongatus], encoded by crtP (Synpcc7942_1983)
5. 9,15,9'-tri-cis-ζ-carotene <=> 9,9'-di-cis-ζ-carotene (EC 5.2.1.12; spontaneous)
   enzyme: 15-cis-ζ-carotene isomerase [Zea mays], encoded by Z-ISO (B4FHU1); cofactors: protoheme
   enzyme: ζ-carotene isomerase [Arabidopsis thaliana], encoded by Z-ISO (At1g10830); located in chloroplast stroma
   enzyme: ζ-carotene isomerase [Synechococcus elongatus], encoded by Z-ISO (Q9ALA6); located in membrane
6. 9,9'-di-cis-ζ-carotene + an electron-transfer quinone => 7,9,9'-cis-neurosporene + an electron-transfer quinol
   enzyme: 9,9'-di-cis-ζ-carotene desaturase [Arabidopsis thaliana], encoded by ZDS (At3g04870)
   enzyme: 9,9'-di-cis-ζ-carotene desaturase, gene not recorded
   enzyme: zeta-carotene desaturase [Zea mays], encoded by ZDS
7. 7,9,9'-cis-neurosporene + an electron-transfer quinone => prolycopene + an electron-transfer quinol
   enzyme: 7,9,9'-cis-neurosporene desaturase [Arabidopsis thaliana], encoded by ZDS (At3g04870)
   enzyme: 7,9,9'-cis-neurosporene desaturase, gene not recorded (protein ζ-carotene desaturase)
   enzyme: 9,9′-dicis-ζ-carotene desaturase [Zea mays], encoded by ZDS
8. prolycopene => all-trans-lycopene (EC 5.2.1.13)
   enzyme: prolycopene isomerase [Synechocystis sp. PCC 6803 substr. Kazusa], encoded by crtH (Q55455)
   enzyme: prolycopene isomerase [Arabidopsis thaliana], encoded by CRTISO (At1g06820)
   enzyme: prolycopene isomerase [Solanum lycopersicum], encoded by CRTISO (Q8S4R4); activated by succinate, NADPH, NADH
   enzyme: prolycopene isomerase, gene not recorded; cofactors: NADPH
   enzyme: prolycopene isomerase [Narcissus pseudonarcissus], encoded by CRTISO

Genes (10): crtB, crtYB, PSY, PSY1, LOS, crtP, Z-ISO, ZDS, crtH, CRTISO

This is the pathway trans-lycopene biosynthesis II (oxygenic phototrophs and green sulfur bacteria)

Identifier: PWY-6475
Pathway class: Lycopene Biosynthesis
Part of: superpathway of carotenoid biosynthesis in plants
Linked pathways: geranylgeranyl diphosphate -> geranylgeranyl diphosphate biosynthesis
Expected taxonomic range: Chlorobia; Cyanobacteriota; Rhodophyta; Viridiplantae
Key reactions: prolycopene isomerase
References: PMID 20335404, 15557094, 17434985, 18948076, 15811329

Summary:
General Background

All-trans-lycopene is a bright red carotenoid pigment and phytochemical found in many photosynthetic organisms. Its name is derived from the name of the tomato plant, Solanum lycopersicum, in which it is found in large amounts. All-trans-lycopene is an important intermediate in the biosynthesis of many carotenoids, which are responsible for pigmentation, photosynthesis, and photo-protection in plants, algae, and other photosynthetic organisms.

The first committed step of carotenoid biosynthesis is that of the formation of 15-cis-phytoene from geranylgeranyl diphosphate. This conversion is in fact a two-step reaction catalyzed by the enzyme phytoene synthase.

In general, bacteria, fungi and plants differ in their conversion of 15-cis-phytoene to all-trans-lycopene. In noncyanobacterial bacteria and fungi the pathway starts with the isomerization of 15-cis-phytoene to all-trans-phytoene, and the rest of the pathway proceeds via exclusively trans isomers (see trans-lycopene biosynthesis I (bacteria)). In plants, algae and cyanobacteria, on the other hand, the pathway proceeeds via cis isomers, and the conversion from cis to trans occurs at the very end of the pathway, where prolycopene is converted to all-trans-lycopene by the dedicated enzyme carotenoid isomerase (CrtQ in cyanobacteria).

It should be noted that exceptions do occur - for example, the cyanobacterium Gloeobacter violaceus PCC 7421 utilizes the bacterial pathway [PMID 15811329].

About This Pathway

In plants, algae and cyanobacteria 15-cis-phytoene undergoes a series of four desaturation reactions leading to the formation of all-trans-lycopene via 9,15,9'-tri-cis-ζ-carotene, 9,9'-di-cis-ζ-carotene and prolycopene. To catalyze this transofrmation, plants and cyanobacteria require two phylogenetically related desaturases and two isomerases, encoded by PDS, Z-ISO, ZDS and CRTISO.

The first desaturase, 15-cis-phytoene desaturase ( PDS), removes two hydrogens and introduces trans double bonds at 11 and 11', along with a cis bond at the 9 and 9' double bond positions, producing 9,15,9'-tri-cis-ζ-carotene which is isomerized at the 15-cis double bond to 9,9'-di-cis-ζ-carotene by ζ-carotene isomerase ( Z-ISO).

The downstream steps in the pathway are still under investigation. In one proposed route for all-trans-lycopene formation, the second desaturase, ζ-carotene desaturase ( ZDS), removes two hydrogens and introduces cis double bonds at the 7 and 7' positions, leading to formation of conjugated cis double bonds at 7,9 and 7', 9'. Finally, the second isomerase, carotenoid isomerase ( CRTISO), isomerizes the cis double bonds at 7,9 and 7', 9', producing all-trans-lycopene [PMID 18948076, 20335404]. The accumulation of prolycopene in tangerine tomato mutants [PMID 15557094], as well as the biochemical activities tested for CRTISO and ZDS support the existence of this branch of the pathway [PMID 18948076, 15557094].

However, in vitro enzymatic assays reveal that carotenoid isomerase ( CRTISO) can also act directly on 7,9,9'-cis-neurosporene indicating that an isomerization of this intermediate might precede the second desaturation. If this is the case, then the following reaction from 9'-cis-neurosporene to 7',9'-cis-lycopene would be expected to be catalyzed by a ZDS enzyme. The final proposed step in this pathway has not been experimentally verified but researchers hypothesize that CRTISO would catalyze this alternate reaction that leads to the production of all-trans-lycopene [PMID 15557094].

Additional assays revealed that plants use oxidized plastoquinones as electron acceptors in the desaturation sequence.

Further research will be required to determine whether different plant species use one or more of these alternative routes for producing all-trans-lycopene in vivo.
